Reaction: 2-Hydroxybutyrate + 3-(4,5-Dimethylthiazolyl)-2,5-diphenyltetrazolium bromide <-> 2-Oxobutyrate + Reduced 3-(4,5-Dimethylthiazolyl)-2,5-diphenyltetrazolium bromide (SABIO-RK)

Escherichia coli: Acting on the CH-OH group of donors (EC 1.1).
  - 2-Hydroxybutyrate + 3-(4,5-Dimethylthiazolyl)-2,5-diphenyltetrazolium bromide => Reduced 3-(4,5-Dimethylthiazolyl)-2,5-diphenyltetrazolium bromide + 2-Oxobutyrate; rate law Michaelis-Menten; pH 8, 23 °C; concentration(3-(4,5-Dimethylthiazolyl)-2,5-diphenyltetrazolium bromide) 0.06 mg/ml, Km(2-Hydroxybutyrate) 0.00077 M, Vmax 0.0005167 mol s^-1 g^-1